# phosphatidyl-myo-inositol-4,5-bisphosphate 4-phosphohydrolase
KEGG reaction R04404

## Equation
1-Phosphatidyl-D-myo-inositol 4,5-bisphosphate + H2O <=> 1-Phosphatidyl-1D-myo-inositol 4-phosphate + Orthophosphate

## Compounds
* H2O (C00001, H2O)
* Orthophosphate (C00009, H3PO4)
* 1-Phosphatidyl-1D-myo-inositol 4-phosphate (C01277, C11H18O16P2R2)
* 1-Phosphatidyl-D-myo-inositol 4,5-bisphosphate (C04637, C11H19O19P3R2)

## Substrate-product pairs
* 1-Phosphatidyl-1D-myo-inositol 4-phosphate / 1-Phosphatidyl-D-myo-inositol 4,5-bisphosphate (RC00078)

## Pathways
* Inositol phosphate metabolism (map00562)
* Metabolic pathways (map01100)

## Enzymes
* phosphoinositide 5-phosphatase (EC 3.1.3.36)

## Orthologs
* inositol polyphosphate 5-phosphatase INPP5B/F (INPP5B_F, K01099): human INPP5B, OCRL, INPP5E, SYNJ1, SYNJ2
* inositol polyphosphate 5-phosphatase INPP5E (INPP5E, K20278): human INPP5E
* synaptojanin (SYNJ, K20279): human SYNJ1, SYNJ2; budding yeast INP51, INP52, INP53

## Cross-references
* RHEA: 22767
